EC 2.1.1.103: phosphoethanolamine N-methyltransferase

Reaction catalysed:
- phosphoethanolamine + S-adenosyl-L-methionine = N-methylethanolamine phosphate + S-adenosyl-L-homocysteine + H(+)
Comments:
- The enzyme may catalyze the transfer of two further methyl groups to the product.
Class: Transferases (EC 2.-.-.-) > Transferring one-carbon groups (EC 2.1.-.-) > Methyltransferases (EC 2.1.1.-)
Rhea reactions: phosphoethanolamine + S-adenosyl-L-methionine = N-methylethanolamine phosphate + S-adenosyl-L-homocysteine + H(+) (RHEA:20365); N-methylethanolamine phosphate + S-adenosyl-L-methionine = N,N-dimethylethanolamine phosphate + S-adenosyl-L-homocysteine + H(+) (RHEA:25321); N,N-dimethylethanolamine phosphate + S-adenosyl-L-methionine = phosphocholine + S-adenosyl-L-homocysteine + H(+) (RHEA:25325)
Pathways recorded on its proteins:
- Phospholipid metabolism; phosphatidylcholine biosynthesis; phosphocholine from phosphoethanolamine (10)

Swiss-Prot proteins (10 in 6 organisms):
- Arabidopsis thaliana (Mouse-ear cress): NMT1 (Q9FR44), NMT2 (Q944H0), NMT3 (Q9C6B9)
- Caenorhabditis elegans: pmt-1 (Q23552), pmt-2 (Q22993)
- Plasmodium falciparum (isolate 3D7): PMT (Q8IDQ9)
- Spinacia oleracea (Spinach): PEAMT (Q9M571)
- Triticum aestivum (Wheat): PEAMT1 (Q8VYX1), PEAMT2 (C8YTM5)
- Zea mays (Maize): PEAMT1 (A0A1D6NER6)
